# polyamine oxidase
KEGG ortholog K13367
Symbol: FMS1
EC: 1.5.3.17

[Reactions catalysed]
* N1-Acetylspermine + Oxygen + H2O <=> Spermidine + 3-Acetamidopropanal + Hydrogen peroxide (R03899)
* N1-Acetylspermidine + Oxygen + H2O <=> Putrescine + 3-Acetamidopropanal + Hydrogen peroxide (R09074)
* Spermine + Oxygen + H2O <=> Spermidine + 3-Aminopropanal + Hydrogen peroxide (R09076)
* Spermidine + Oxygen + H2O <=> Putrescine + 3-Aminopropanal + Hydrogen peroxide (R09077)

[Pathways]
* Arginine and proline metabolism (map00330)
* beta-Alanine metabolism (map00410)
* Pantothenate and CoA biosynthesis (map00770)
* Metabolic pathways (map01100)
* Biosynthesis of cofactors (map01240)

[Modules]
* Pantothenate biosynthesis, 2-oxoisovalerate/spermine => pantothenate (M00913)

[Functional classification]
* Enzymes > 1. Oxidoreductases > 1.5  Acting on the CH-NH group of donors > 1.5.3  With oxygen as acceptor > 1.5.3.17  non-specific polyamine oxidase

[Genes in model organisms]
* Saccharomyces cerevisiae (budding yeast): FMS1

[Cross-references]
* GO: 0046592

[References]
* Landry J and Sternglanz R. Yeast Fms1 is a FAD-utilizing polyamine oxidase. Biochem Biophys Res Commun 303:771-6 (2003) doi:10.1016/S0006-291X(03)00416-9
